spermidine:(acceptor) oxidoreductase
KEGG reaction R01914

Equation
Spermidine + Oxygen + H2O <=> 1,3-Diaminopropane + 4-Aminobutyraldehyde + Hydrogen peroxide

Compounds
- H2O (C00001, H2O)
- Oxygen (C00007, O2)
- Hydrogen peroxide (C00027, H2O2)
- Spermidine (C00315, C7H19N3)
- 4-Aminobutyraldehyde (C00555, C4H9NO)
- 1,3-Diaminopropane (C00986, C3H10N2)

Substrate-product pairs
- Spermidine / 1,3-Diaminopropane (RC00053)
- Spermidine / 4-Aminobutyraldehyde (RC00225)
- Oxygen / Hydrogen peroxide (RC02755)

Pathways
- Arginine and proline metabolism (map00330)
- beta-Alanine metabolism (map00410)
- Metabolic pathways (map01100)

Enzymes
- polyamine oxidase (propane-1,3-diamine-forming) (EC 1.5.3.14)
- spermidine dehydrogenase (EC 1.5.99.6)

Orthologs
- spermidine dehydrogenase (spdH, K00316)
- polyamine oxidase (MPAO, PAO1, K13366): Arabidopsis PAO1

Cross-references
- RHEA: 25823
